Pathway figure: Current understanding of SHON and ERA signalling
Paper: SHON expression predicts response and relapse risk of breast cancer patients after anthracycline-based combination chemotherapy or tamoxifen treatment. Tarek M. A. Abdel-Fatah, et al. Br J Cancer. 2019 Apr 2;120(7):728-745. PMC6461947, F6
Possible Homo sapiens genes, matched automatically to the figure's text: SMAD2, SMAD3, TAM, SMAD4, SP1

Caption: Current understanding of SHON and ERα signalling. Classically, ERα signalling is initiated following the binding of oestrogen (E2) to oestrogen receptor, resulting in its translocation to nucleus and binding directly to oestrogen response elements (EREs) on gene promoter of oestrogen-regulated genes, which subsequently activate transcription of downstream genes. Anti-oestrogen tamoxifen (Tam) competes with E2 for binding to ERα. SHON may bind to a yet-unknown receptor and activate PI3K/AKT and MAPK pathways that are linked to the action of ERα. SHON may also activate TGF-β pathway, resulting in SMAD2/3/4 translocation to nucleus and causing inhibition of ERα transcriptional activity upon Tam induction. Exogenous and/or intracellular pools of SHON may also enter the nucleus, thus enhancing the transcriptional activity of ERα
